# PA3347 regulon

Organism: Pseudomonas aeruginosa PAO1
Source: Abasy Atlas

Activated targets (1):
- PA3343, hypothetical protein: strong evidence

Repressed targets (1):
- flgM (PA3351), protein FlgM: strong evidence

Regulator gene: hypothetical protein
